Fatty acid metabolism in Yarrowia lipolytica CLIB122
Subsystem of OptFlux repository model iYali4, a genome-scale metabolic model of Yarrowia lipolytica CLIB122. It holds 31 reactions and 13 genes.

- acetyl-CoA_C23H38N7O17P3S + (R)-carnitine_C7H15NO3 ⇌ coenzyme A_C21H36N7O16P3S + O-acetylcarnitine_C9H17NO4 in the cytoplasm. carnitine O-acetyltransferase (EC 2.3.1.7), encoded by YALI0F21197g.
- coenzyme A_C21H36N7O16P3S + O-acetylcarnitine_C9H17NO4 ⇌ acetyl-CoA_C23H38N7O17P3S + (R)-carnitine_C7H15NO3 in the mitochondrion. carnitine O-acetyltransferase (EC 2.3.1.7), encoded by YALI0B10340g.
- palmitoyl-CoA_C37H66N7O17P3S + H2O_H2O → H+_p+1 + coenzyme A_C21H36N7O16P3S + palmitate_C16H32O2 in the peroxisome. peroxisomal acyl-CoA thioesterase (EC 3.1.2.2), encoded by YALI0F14729g.
- coenzyme A_C21H36N7O16P3S + 3-oxopalmitoyl-CoA_C37H60N7O18P3S → acetyl-CoA_C23H38N7O17P3S + myristoyl-CoA_C35H62N7O17P3S in the peroxisome. acetyl-CoA C-acyltransferase (myristoyl-CoA) (EC 2.3.1.16), encoded by YALI0E18568g.
- acetyl-CoA_C23H38N7O17P3S + (R)-carnitine_C7H15NO3 ⇌ coenzyme A_C21H36N7O16P3S + O-acetylcarnitine_C9H17NO4 in the peroxisome. carnitine O-acetyltransferase (EC 2.3.1.7), encoded by YALI0B10340g.
- 3-oxotetradecanoyl-CoA_C35H60N7O18P3S + coenzyme A_C21H36N7O16P3S → acetyl-CoA_C23H38N7O17P3S + lauroyl-CoA_C33H58N7O17P3S in the peroxisome. acetyl-CoA C-acyltransferase (lauroyl-CoA) (EC 2.3.1.16), encoded by YALI0E18568g.
- lauroyl-CoA_C33H58N7O17P3S + H2O_H2O → H+_p+1 + coenzyme A_C21H36N7O16P3S + laurate_C12H24O2 in the peroxisome. peroxisomal acyl-CoA thioesterase (EC 3.1.2.2), encoded by YALI0F14729g.
- coenzyme A_C21H36N7O16P3S + 3-oxodecanoyl-CoA_C31H52N7O18P3S → acetyl-CoA_C23H38N7O17P3S + octanoyl-CoA_C29H50N7O17P3S in the peroxisome. acetyl-CoA C-acyltransferase (octanoyl-CoA) (EC 2.3.1.16), encoded by YALI0E18568g.
- octanoyl-CoA_C29H50N7O17P3S + H2O_H2O → H+_p+1 + coenzyme A_C21H36N7O16P3S + octanoate_C8H16O2 in the peroxisome. peroxisomal acyl-CoA thioesterase (EC 3.1.2.2), encoded by YALI0F14729g.
- coenzyme A_C21H36N7O16P3S + 3-oxolauroyl-CoA_C33H56N7O18P3S → acetyl-CoA_C23H38N7O17P3S + decanoyl-CoA_C31H54N7O17P3S in the peroxisome. acetyl-CoA C-acyltransferase (decanoyl-CoA) (EC 2.3.1.16), encoded by YALI0E18568g.
- decanoyl-CoA_C31H54N7O17P3S + H2O_H2O → H+_p+1 + coenzyme A_C21H36N7O16P3S + decanoate_C10H20O2 in the peroxisome. peroxisomal acyl-CoA thioesterase (EC 3.1.2.2), encoded by YALI0F14729g.
- 8 NAD_C21H27N7O14P2 + 8 coenzyme A_C21H36N7O16P3S + 6 oxygen_O2 + 8 H2O_H2O + octadec-9-ynoyl-CoA → 8 H+_p+1 + 8 NADH_C21H29N7O14P2 + 9 acetyl-CoA_C23H38N7O17P3S + 6 hydrogen peroxide_H2O2 in the peroxisome. fatty acid oxidation (C18:2), encoded by (YALI0C23859g) or (YALI0D24750g) or (YALI0E06567g) or (YALI0E27654g) or (YALI0E32835g) or (YALI0F10857g and YALI0E18568g and YALI0E15378g and YALI0F22121g).
- coenzyme A_C21H36N7O16P3S + ATP_C10H16N5O13P3 + butyrate → AMP_C10H14N5O7P + diphosphate_H4O7P2 + butanoyl-CoA_C25H42N7O17P3S in the peroxisome. fatty-acid--CoA ligase (butyrate) (EC 6.2.1.3), encoded by YALI0E16016g.
- H2O_H2O + butanoyl-CoA_C25H42N7O17P3S → H+_p+1 + coenzyme A_C21H36N7O16P3S + butyrate in the peroxisome. peroxisomal acyl-CoA thioesterase (4:0) (EC 3.1.2.2), encoded by YALI0F14729g.
- myristoyl-CoA_C35H62N7O17P3S + H2O_H2O → H+_p+1 + coenzyme A_C21H36N7O16P3S + myristate_C14H28O2 in the peroxisome. peroxisomal acyl-CoA thioesterase (EC 3.1.2.2), encoded by YALI0F14729g.
- stearoyl-CoA_C39H70N7O17P3S + H2O_H2O → H+_p+1 + coenzyme A_C21H36N7O16P3S + stearate_C18H36O2 in the peroxisome. peroxisomal acyl-CoA thioesterase (EC 3.1.2.2), encoded by YALI0F14729g.
- H2O_H2O + hexanoyl-CoA_C27H46N7O17P3S → H+_p+1 + coenzyme A_C21H36N7O16P3S + hexanoate in the peroxisome. peroxisomal acyl-CoA thioesterase (6:0) (EC 3.1.2.2), encoded by YALI0F14729g.
- H2O_H2O + palmitoleoyl-CoA_C37H64N7O17P3S → H+_p+1 + coenzyme A_C21H36N7O16P3S + palmitoleate_C16H30O2 in the peroxisome. peroxisomal acyl-CoA thioesterase (16:1) (EC 3.1.2.2), encoded by YALI0F14729g.
- H2O_H2O + oleoyl-CoA_C39H68N7O17P3S → H+_p+1 + coenzyme A_C21H36N7O16P3S + oleate_C18H34O2 in the peroxisome. peroxisomal acyl-CoA thioesterase (18:1) (EC 3.1.2.2), encoded by YALI0F14729g.
- trans-dec-2-enoyl-CoA_C31H48N7O17P3S + H2O_H2O → (R)-3-hydroxydecanoyl-CoA_C31H54N7O18P3S in the peroxisome. 2-enoyl-CoA hydratase (3-hydroxydecanoyl-CoA) (EC 4.2.1.17), encoded by YALI0E15378g.
- NAD_C21H27N7O14P2 + (R)-3-hydroxydecanoyl-CoA_C31H54N7O18P3S → H+_p+1 + NADH_C21H29N7O14P2 + 3-oxodecanoyl-CoA_C31H52N7O18P3S in the peroxisome. 3-hydroxyacyl-CoA dehydrogenase (3-oxodecanoyl-CoA) (EC 1.1.1.35), encoded by YALI0E15378g.
- trans-dodec-2-enoyl-CoA_C33H52N7O17P3S + H2O_H2O → (R)-3-hydroxylauroyl-CoA_C33H58N7O18P3S in the peroxisome. 2-enoyl-CoA hydratase (3-hydroxydodecanoyl-CoA) (EC 4.2.1.17), encoded by YALI0E15378g.
- NAD_C21H27N7O14P2 + (R)-3-hydroxylauroyl-CoA_C33H58N7O18P3S → H+_p+1 + NADH_C21H29N7O14P2 + 3-oxolauroyl-CoA_C33H56N7O18P3S in the peroxisome. 3-hydroxyacyl-CoA dehydrogenase (3-oxododecanoyl-CoA) (EC 1.1.1.35), encoded by YALI0E15378g.
- trans-tetradec-2-enoyl-CoA_C35H56N7O17P3S + H2O_H2O → (R)-3-hydroxytetradecanoyl-CoA in the peroxisome. 2-enoyl-CoA hydratase (3-hydroxytetradecanoyl-CoA) (EC 4.2.1.17), encoded by YALI0E15378g.
- (R)-3-hydroxytetradecanoyl-CoA + NAD_C21H27N7O14P2 → 3-oxotetradecanoyl-CoA_C35H60N7O18P3S + H+_p+1 + NADH_C21H29N7O14P2 in the peroxisome. 3-hydroxyacyl-CoA dehydrogenase (3-oxotetradecanoyl-CoA) (EC 1.1.1.211), encoded by YALI0E15378g.
- hexadec-2-enoyl-CoA_C37H64N7O17P3S + H2O_H2O → (R)-3-hydroxypalmitoyl-CoA in the peroxisome. 2-enoyl-CoA hydratase (3-hydroxyhexadecanoyl-CoA) (EC 4.2.1.17), encoded by YALI0E15378g.
- NAD_C21H27N7O14P2 + (R)-3-hydroxypalmitoyl-CoA → H+_p+1 + NADH_C21H29N7O14P2 + 3-oxopalmitoyl-CoA_C37H60N7O18P3S in the peroxisome. 3-hydroxyacyl-CoA dehydrogenase (3-oxohexadecanoyl-CoA) (EC 1.1.1.211), encoded by YALI0E15378g.
- trans-octadec-2-enoyl-CoA_C39H68N7O17P3S + H2O_H2O → (R)-3-hydroxyoctadecanoyl-CoA in the peroxisome. 2-enoyl-CoA hydratase (3-hydroxyoctadecanoyl-CoA) (EC 4.2.1.17), encoded by YALI0E15378g.
- NAD_C21H27N7O14P2 + (R)-3-hydroxyoctadecanoyl-CoA → H+_p+1 + NADH_C21H29N7O14P2 + 3-oxooctadecanoyl-CoA_C39H68N7O18P3S in the peroxisome. 3-hydroxyacyl-CoA dehydrogenase (3-oxooctadecanoyl-CoA) (EC 1.1.1.330), encoded by YALI0E15378g.
- trans-hexacos-2-enoyl-CoA_C47H84N7O17P3S + H2O_H2O → (R)-3-hydroxyhexacosanoyl-CoA in the peroxisome. 2-enoyl-CoA hydratase (3-hydroxyhexacosanoyl-CoA) (EC 4.2.1.17), encoded by YALI0E15378g.
- H2O_H2O + linoleoyl-CoA_C39H66N7O17P3S → H+_p+1 + coenzyme A_C21H36N7O16P3S + linoleate_C18H32O2 in the peroxisome. peroxisomal acyl-CoA thioesterase (18:2) (EC 3.1.2.2), encoded by YALI0F14729g.

Genes: YALI0E15378g, YALI0E18568g, YALI0F21197g, YALI0B10340g, YALI0C23859g, YALI0D24750g, YALI0E06567g, YALI0E27654g, YALI0E32835g, YALI0F10857g, YALI0F22121g, YALI0F14729g, YALI0E16016g